amidophosphoribosyltransferase
KEGG ortholog K00764
Symbol: purF, PPAT
EC: 2.4.2.14

[Reactions catalysed]
- 5-Phosphoribosylamine + Diphosphate + L-Glutamate <=> L-Glutamine + 5-Phospho-alpha-D-ribose 1-diphosphate + H2O (R01072)

[Pathways]
- Purine metabolism (map00230)
- Alanine, aspartate and glutamate metabolism (map00250)
- Metabolic pathways (map01100)
- Biosynthesis of secondary metabolites (map01110)

[Modules]
- De novo purine biosynthesis, PRPP + glutamine => IMP (M00048)

[Functional classification]
- KEGG Orthology (KO) > Brite Hierarchies > Protein families: metabolism > Peptidases and inhibitors
- Enzymes > 2. Transferases > 2.4  Glycosyltransferases > 2.4.2  Pentosyltransferases > 2.4.2.14  amidophosphoribosyltransferase
- Peptidases and inhibitors > Cysteine peptidases > Family C44

[Genes in model organisms]
- Homo sapiens (human): PPAT
- Mus musculus (house mouse): Ppat
- Drosophila melanogaster (fruit fly): Prat2, Prat
- Caenorhabditis elegans (nematode): ppat-1
- Saccharomyces cerevisiae (budding yeast): ADE4
- Arabidopsis thaliana (thale cress): ASE1, ASE2, ASE3
- Escherichia coli K-12 MG1655: purF
- Bacillus subtilis subsp. subtilis 168: purF
- Rattus norvegicus (rat): Ppat
- Danio rerio (zebrafish): ppat
- Schizosaccharomyces pombe (fission yeast): ade4
- Oryza sativa japonica (Japanese rice): 4324764, 4338879
- Mycobacterium tuberculosis H37Rv: purF
- Pseudomonas aeruginosa PAO1: purF
- Synechocystis sp. PCC 6803: purF

[Cross-references]
- COG: COG0034
- GO: 0004044

[References]
- Iwahana H et al. Molecular cloning of human amidophosphoribosyltransferase. Biochem Biophys Res Commun 190:192-200 (1993) PMID:8380692
- Messenger LJ and Zalkin H. Glutamine phosphoribosylpyrophosphate amidotransferase from Escherichia coli. Purification and properties. J Biol Chem 254:3382-92 (1979) PMID:372191
